Text mining of the figure suggests these Homo sapiens genes: TLR5, TLR2, TLR4, CD14, CD36, TLR3, NOD1, NOD2, TIRAP, MYD88, TRAF6, TRAF3, CARD9, IRF3, MT-CO2

Caption: TLRs and NODs are pathogen recognition receptors (PRRs) that detect conserved molecules of pathogens. Stimulation of TLRs by ligands leads to the recruitment of adaptor molecules such as MyD88 and TRIF through the interaction of TIR domains, leading to MyD88 dependent and MyD88-independent (TRIF dependent) signaling pathway. The activation of NODs leads to the recruitment of RICK/RIP2 through CARD–CARD interactions, leading to activation of inflammatory signaling pathway. Curcumin, helenalin, cinnamaldehyde, and sulforaphane inhibit TLR4-mediated NF-κB activation by inhibiting TLR4 dimerization. Resveratrol, EGCG, luteolin, quercetin, chrysin, and eriodictyol directly inhibit TBK1 kinase activity. Similarly, curcumin, helenalin and parthenolide also inhibit NOD2 mediated NF-κB activation, presumably through inhibition of NOD2 dimerization.
Paper: Inhibition of pattern recognition receptor-mediated inflammation by bioactive phytochemicals: a review of recent research. Ling Zhao, et al. Nutr Rev. ;69(6):10.1111/j.1753-4887.2011.00394.x. PMC3881972, Fig.1
Pathway figure: Inhibition of pattern recognition receptor-mediated inflammation by bioactive phytochemicals: a review of recent research
